Pathway: tRNA modification
Organism: Serratia proteamaculans (strain 568)

Class: tRNA modification

Member: tRNA-cytidine(32) 2-sulfurtransferase, gene ttcA (Spro_2607), UniProt A8GF18, EC 2.8.1.-
  cytidine(32) in tRNA + S-sulfanyl-L-cysteinyl-[cysteine desulfurase] + AH2 + ATP => 2-thiocytidine(32) in tRNA + L-cysteinyl-[cysteine desulfurase] + A + AMP + diphosphate + H(+) [RHEA:57048]
  Cofactors: Mg(2+), [4Fe-4S] cluster
  Location: Cytoplasm
  Evidence for the pathway: by sequence model
Member: Sulfur carrier protein TusA, gene tusA (Spro_0205), UniProt A8G875
  Location: Cytoplasm
  Function: Sulfur carrier protein involved in sulfur trafficking in the cell. Part of a sulfur-relay system required for 2-thiolation during synthesis of 2-thiouridine of the modified wobble base 5-methylaminomethyl-2-thiouridine (mnm(5)s(2)U) in tRNA. Interacts with IscS and stimulates its cysteine desulfurase activity. Accepts an activated sulfur from IscS, which is then transferred to TusD, and thus determines the direction of sulfur flow from IscS to 2-thiouridine formation. Also appears to be involved in sulfur transfer for the biosynthesis of molybdopterin.
  Evidence for the pathway: by sequence model
